Proposed c-Kit–IR interplay within the Beta-cell
β-Cell Receptor Tyrosine Kinases in Controlling Insulin Secretion and Exocytotic Machinery: c-Kit and Insulin Receptor. Amanda Oakie, et al. Endocrinology. 2018 Nov;159(11):3813-3821. PMC6202852, Figure 3

Proposed c-Kit–IR interplay within the β-cell. (A) Transient receptor activation: c-Kit and IR both promote PI3K/Akt intracellular signaling, which leads to maintained insulin secretion. c-Kit receptor activation is proposed to promote upregulated IR/IRS signaling (via phosphorylation of tyrosine resides, green) through (i) direct activation and (ii) indirect activation through insulin secretion. Phosphorylation of IRS-1 tyrosine 608 in rodents and 612 in humans is linked to PI3K binding (). (B) Chronic receptor activation: Sustained signaling through the PI3K/Akt pathway can lead to negative feedback through IRS-1 phosphorylation of serine residues (red) and impair insulin release. Multiple serine sites (e.g., Ser612) have been reported as phosphorylation targets from PI3K/Akt/mTOR/S6K1 signaling [for an extensive review, please see Copps and White ()].

Possible Homo sapiens genes, matched automatically to the figure's text: AKT3, KIT, IRS1, KITLG, AKT1, AKT2
